TUFM (Tu translation elongation factor, mitochondrial)
Signalling relations curated in SPIKE. Organism: Homo sapiens.

Interacts with: MCC (Y2H) [PMID 17145710]; TNFRSF1B (Y2H) [PMID 14743216, 17145710]; HLA-B (Y2H) [PMID 17145710, 17353931]; TRAF6 (Y2H) [PMID 17145710, 17353931]; CCNK (IP) [PMID 16713569]; CFLAR (Y2H) [PMID 17145710, 17353931]; HLA-C (Y2H) [PMID 17145710]; SGK1 (Y2H) [PMID 17145710, 17353931]; EPB41 (Y2H) [PMID 17145710, 17353931]; CCNA1 (Y2H) [PMID 17145710]; EIF6 (Y2H) [PMID 17145710, 17353931]